A drug group

Class
* Musculo-skeletal system agent
* DG03232  Osteoporosis agent
* DG01600  Bisphosphonate

Name of this drug group: Risedronic acid
KEGG drug group DG00786

Members
* D08484  Risedronic acid (INN)
* D00942  Risedronate sodium (USP)  <US>
* D03234  Sodium risedronate hydrate (JP19)  <JP/US>
* D11570  Risedronate sodium monohydrate  <US>

Comment
* ATC code: M05BA07
